Polypeptide chain elongation in Streptococcus pyogenes serotype M49 (strain NZ131)

Class: Protein biosynthesis

Member: Elongation factor P, gene efp (Spy49_1420c), UniProt B5XI32
  Location: Cytoplasm
  Function: Involved in peptide bond synthesis. Stimulates efficient translation and peptide-bond synthesis on native or reconstituted 70S ribosomes in vitro. Probably functions indirectly by altering the affinity of the ribosome for aminoacyl-tRNA, thus increasing their reactivity as acceptors for peptidyl transferase.
  Evidence for the pathway: by sequence model
